Regulon: GntR2 regulon
Organism: Geobacillus kaustophilus HTA426
Source: RegPrecise 3
Regulator type: Transcription factor
Regulation mode: repressor
Size: 4 genes in 3 operons
Method: comparative genomics reconstruction; positions are relative to the first gene's start codon
Biological process: Gluconate utilization
Effector: D-gluconate
Regulator family: LacI
Regulator locus tag: GK1942
Regulog: GntR2 - Bacillales

Regulated operons:
Operon GK1940
  Site: TTACTAAATCGATTTAGCCC at -115 (score 6.6)
  GK1940: GntP family gluconate:proton (H+) symporter
Operon gnd
  Site: TTCCTAAATCGGTTTAGAAA at -92 (score 6.6)
  gnd (GK2344): 6-phosphogluconate dehydrogenase, decarboxylating (EC 1.1.1.44)
Operon gntR2-gntK
  Site: GAACTAAATCGATTTAGTCT at -36 (score 6.4)
  gntR2 (GK1942): Putative gluconate utilization transcriptional repressor GntR, LacI family
  gntK (GK1941): Gluconokinase (EC 2.7.1.12)
